Organisms with evidence: Arabidopsis thaliana, Hordeum vulgare, Oryza sativa, Homo sapiens, Saccharomyces cerevisiae, Corynebacterium striatum, Streptococcus anginosus, Escherichia coli str. K-12 substr. MG1655, Ruegeria pomeroyi DSS-3, Roseovarius nubinhibens ISM, Corynebacterium sp., Gallus gallus, Fusobacterium nucleatum, Salmonella enterica subsp. enterica serovar Typhimurium str. LT2
Source: MetaCyc
The source copy stores no step order; order and directions below are inferred from shared metabolites.

Reaction steps:
1. D-serine => 2-aminoprop-2-enoate + H2O
   enzyme: D-serine ammonia-lyase (pyruvate-forming), gene not recorded (protein serine racemase)
   enzyme: D-serine ammonia-lyase (pyruvate-forming) [Arabidopsis thaliana], encoded by sr (At4g11640)
   enzyme: D-serine ammonia-lyase (pyruvate-forming) [Hordeum vulgare], encoded by sr (A5HUN0)
   enzyme: D-serine ammonia-lyase (pyruvate-forming) [Oryza sativa], encoded by SerR
2. 2-aminoprop-2-enoate => 2-iminopropanoate (spontaneous)
   enzyme: Cystine lyase CORI3 [Arabidopsis thaliana], encoded by CORI3 (At4g23600)
   enzyme: Cystathionine gamma-lyase [Homo sapiens], encoded by CTH (P32929)
   enzyme: Putative cystathionine beta-lyase [Saccharomyces cerevisiae], encoded by IRC7 (YFR055W); located in cytoplasm
   enzyme: Cystathionine beta-lyase [Saccharomyces cerevisiae], encoded by STR3 (YGL184C); located in peroxisomal membrane
   enzyme: Cysteine-S-conjugate beta-lyase [Corynebacterium striatum], encoded by metC (Q64HC5)
   enzyme: enzyme [Streptococcus anginosus], encoded by lcd (Q8L0M8)
   enzyme: Kynurenine--oxoglutarate transaminase 3 [Homo sapiens], encoded by CCBL2 (Q6YP21)
   enzyme: Kynurenine--oxoglutarate transaminase 1 [Homo sapiens], encoded by CCBL1 (Q16773)
   enzyme: Cystathionine beta-lyase, chloroplastic [Arabidopsis thaliana], encoded by CBL1 (At3g57050)
   enzyme: Cysteine synthase B [Escherichia coli], encoded by cysM (b2421); located in cytosol
   enzyme: Cysteine synthase A [Escherichia coli], encoded by cysK (b2414); located in cytosol
   enzyme: L-cysteate sulfo-lyase [Ruegeria pomeroyi], encoded by cuyA (SPOA0158)
   enzyme: L-cysteate sulfo-lyase [Roseovarius nubinhibens], encoded by cuyA (ISM_09626)
   enzyme: D-cysteine desulfhydrase [Escherichia coli], encoded by dcyD (b1919); located in cytosol
   enzyme: L-serine dehydratase/L-threonine deaminase [Homo sapiens], encoded by SDS (P20132)
   enzyme: Serine dehydratase-like [Homo sapiens], encoded by SDSL (Q96GA7)
   enzyme: L-threonine dehydratase catabolic TdcB [Escherichia coli], encoded by tdcB (b3117); located in cytosol
   enzyme: enzyme [Corynebacterium sp.], encoded by sdaA (Q8NQ09)
   enzyme: L-serine dehydratase TdcG [Escherichia coli], encoded by tdcG (b4471)
   enzyme: L-serine dehydratase 1 [Escherichia coli], encoded by sdaA (b1814); located in cytosol
   enzyme: L-serine dehydratase 2 [Escherichia coli], encoded by sdaB (b2797)
   enzyme: D-serine dehydratase [Escherichia coli], encoded by dsdA (b2366); located in cytosol
   enzyme: D-serine dehydratase [Gallus gallus], encoded by chDSD (A9CP13)
   enzyme: enzyme [Fusobacterium nucleatum], encoded by cdl (Q8L0X3)
   enzyme: Protein MalY [Escherichia coli], encoded by malY (b1622); located in cytosol
   enzyme: Cystathionine beta-lyase MetC [Escherichia coli], encoded by metC (b3008); located in cytosol
   enzyme: UPF0597 protein YhaM [Escherichia coli], encoded by cyuA (b4470); located in cytosol
   enzyme: Tryptophanase [Escherichia coli], encoded by tnaA (b3708); located in cytosol
3. 2-iminopropanoate + H2O => pyruvate + ammonium (EC 3.5.99.10; spontaneous)
   enzyme: 2-iminopropanoate deaminase [Salmonella enterica], encoded by ridA (STM4458)

Genes (28): sr, SerR, CORI3, CTH, IRC7, STR3, metC, lcd, CCBL2, CCBL1, CBL1, cysM, cysK, cuyA, dcyD, SDS, SDSL, tdcB, sdaA, tdcG, sdaB, dsdA, chDSD, cdl, malY, cyuA, tnaA, ridA

The pathway described above is: D-serine degradation

Identifier: PWY-6196
Synonyms: serine racemization; D serine biosynthesis
Pathway class: D-Amino Acid Degradation
Sub-pathways: D-serine degradation
Linked pathways: L-serine -> L-serine biosynthesis I
Expected taxonomic range: cellular organisms
